A compound

[Properties]
Formula: C17H35N5O5
Exact mass: 389.2638
Mol weight: 389.49

The compound described above: Sannamycin A
KEGG compound C17710
Also called: Istamycin A

[Cross-references]
CAS: 72503-79-8
PubChem: 96024040
ChEBI: 81285
KNApSAcK: C00018248
J-GLOBAL: J81.904B
